ethanol degradation III

Source: MetaCyc pathway diagram

Processes:
1. ethanol + O2 + a reduced [NADPH-hemoprotein reductase] => acetaldehyde + an oxidized [NADPH-hemoprotein reductase] + 2 H2O
   catalysed by: P450-J [endoplasmic reticulum membrane]
2. NAD+ + H2O + acetaldehyde => 2 H+ + acetate + NADH
   catalysed by: Adh; Ald; fatty aldehyde dehydrogenase [peroxisomal membrane]; ALDHI; benzaldehyde dehydrogenase
3. acetate + ATP + coenzyme A => diphosphate + acetyl-CoA + AMP
   catalysed by: AcsA (needs or is activated by 3-hydroxypropanoate); acetyl CoA synthetase 2; ACS (inhibited by acetoacetate, propanoate); Acs; acetyl CoA synthetase 1

Identifier: PWY66-161
